Organism: Homo sapiens

Complexes listed under this subunit:
1. [this subunit] x2, CD28 x2 [PDB; PDB:5gjh]
2. LAT, [this subunit], LCP2, VAV3 [KEGG-MEDICUS]
3. LAT, [this subunit], VAV2, LCP2 [KEGG-MEDICUS]

Subunit: GRAP2